Candidate Homo sapiens genes, from OCR of the figure and alias matching: NGF, NTRK1, NGFR, GNPTAB, NFKB1, RELA, RELB, REL, NFKB2, MAPK8, MAPK9, MAPK10, RHOA, AKT1, AKT2, AKT3, MAPK1, MAPK3, MAPK11, MAPK12, MAPK13, MAPK14

Caption: Schematic representation of the multiple pathways by which proNGF/NGF can contribute to diabetic retinopathy. Diabetes impairs the homeostasis of NGF by decreasing the proteolytic cleavage of the proform resulting in increasing proNGF levels and decreasing NGF levels. Mature NGF binds to tyrosine kinase TrkA receptor in combination with p75NTR causing autophosphorylation of TrkA receptor and activation of P13K/Akt pathway leading to cell proliferation, cell survival and angiogenic response. ProNGF preferentially binds to p75NTR, in combination with its co-receptor sortilin, to activate multiple pathways depending on the interaction of the intracellular domain (ICD) and a given adaptor protein. Interaction of p75NTR ICD with NFkB results in activation of proinflammatory cytokine production. Interaction of ICD with RhoA/MAPK pathway resulting in neuronal death, cytoskeleton arrangement and BRB breakdown. Interaction of the ICD with the neurotrophin interacting factor (NRIF) will activate c-Jun kinase (JNK) resulting in endothelial cell (EC) apoptosis and formation of acellular capillaries, surrogate marker of ischemia.
Paper: Imbalance of the Nerve Growth Factor and Its Precursor: Implication in Diabetic Retinopathy. Riyaz Mohamed, et al. J Clin Exp Ophthalmol. 2015 Oct;6(5):483. PMC4721560, F1
Pathway figure: The multiple pathways by which proNGF/NGF can contribute to diabetic retinopathy
